A drug

[Properties]
  Formula: H2O
  Exact mass: 18.0106
  Mol weight: 18.02

[Efficacy]
  Pharmaceutic aid (solvent)

The drug described above: Water (JP18/USP)
KEGG drug D00001
Also called: Purified water (JP18); Purified water in containers (JP18); Water, purified (USP); Sterile purified water in containers (JP18); Water for injection (JP18); Water for injection in containers (JP18)

[Products]
  BACTERIOSTATIC WATER (HF Acquisition Co LLC), BACTERIOSTATIC WATER (Hospira), STERILE WATER (B. Braun Medical), STERILE WATER (HF Acquisition Co LLC), STERILE WATER (HF Acquisition Co LLC), STERILE WATER (HF Acquisition Co LLC), STERILE WATER (HF Acquisition Co. LLC), STERILE WATER (Asclemed USA), STERILE WATER (B. Braun Medical), STERILE WATER (B. Braun Medical), STERILE WATER (B. Braun Medical), STERILE WATER (Baxter Healthcare Company), STERILE WATER (Baxter Healthcare Company), STERILE WATER (Baxter Healthcare Corporation), STERILE WATER (Cardinal Health), BACTERIOSTATIC WATER (General Injectables & Vaccine), STERILE WATER (General Injectables & Vaccines), STERILE WATER (General Injectables and Vaccines), STERILE WATER (Hospira), STERILE WATER (Hospira), STERILE WATER (Hospira), STERILE WATER (Hospira), STERILE WATER (ICU Medical), STERILE WATER (ICU Medical), STERILE WATER (ICU Medical), STERILE WATER (Medical Purchasing Solutions), STERILE WATER (Medical Purchasing Solutions)

[Classification]
  Therapeutic category of drugs in Japan > 7  Agents not mainly for therapeutic purpose > 71  Dispensing medicines > 713  Solvents > 7131  Purified water
  Risk category of Japanese OTC drugs > Third-class OTC drugs > Inorganic and organic chemicals > Water
  Drugs listed in the Japanese Pharmacopoeia > Chemicals

[Comment]
  Same as: C00001
  Therapeutic category: 7131
  Product: D00001<JP/US>
  Product (mixture): D05352<JP> D05354<JP> D06417<JP>

[Cross-references]
  CAS: 7732-18-5
  PubChem: 7847069
  ChEBI: 15377
  PDB-CCD: HOH[PDBj] O[PDBj]
  LigandBox: D00001
  NIKKAJI: J43.587B
